Pathway figure: Cell-to-cell signaling network generated by ingenuity pathway analysis of differentially expressed genes: Molecules are represented as nodes, and the biological relationship between two nodes is represented as an edge (line)
Paper: The Effect of Nicotinamide on Gene Expression in a Traumatic Brain Injury Model. G. D. Anderson, et al. Front Neurosci. 2013;7:21. PMC3581799, F5
Candidate Homo sapiens genes, from OCR of the figure and alias matching: GAL, F13A1, CCL3L1, CCL3L3, CCL7, IL1B, CXCL3, CCR1, SDC1, CXCR2, CD36, SLC11A1, TREM1, PTPRC, FCGR2A, ITGAX, ANPEP, ITGB2, FCER1G, CLEC4E, SELL, FCGR1A, TNFRSF1B, FCAR, HCAR2, CSF3R, NFKBIA, NOS2, S100A9, BCL2A1, CLEC5A

Caption: Cell-to-cell signaling network generated by ingenuity pathway analysis of differentially expressed genes: Molecules are represented as nodes, and the biological relationship between two nodes is represented as an edge (line). All edges are supported by at least one reference from the literature, from a textbook, or from canonical information stored in the Ingenuity Knowledge Base. The intensity of the node color indicates the degree of up- (red) or down- (green) regulation. Nodes are displayed using various shapes that represent the functional class of the gene product. Edges are displayed with various labels that describe the nature of the relationship between the nodes. Top: the nicotinamide treated injured animals compared to vehicle treated injured animal. Bottom: the vehicle treated injured animals compared to sham controls highlighting only the genes affected by nicotinamide treatment shown in the top figure.
